CTU2 (Homo sapiens): relations recorded in Comparative Toxicogenomics Database

CTU2 is affected by 2,3,7,8-tetrachlorodibenzodioxine [PMID 21632981]; 4,4'-sulfonyldiphenol [PMID 31601247]; Aflatoxin B2 alpha [PMID 30157460]; FR900359 [PMID 37730182]; acrylamide [PMID 32763439]; bisphenol A [PMID 31601247]; caffeine [PMID 35688186]; calcitriol [PMID 21592394]; cobalt dichloride [PMID 19376846]; cyclosporin A [PMID 20106945, 25562108]; doxorubicin [PMID 29803840]; sunitinib [PMID 31533062]; testosterone [PMID 21592394]; valproic acid [PMID 29154799]; zoledronic acid [PMID 20977926].